Text mining of the figure suggests these Homo sapiens genes: GEM, GMNN, ITK, SLC22A3, CISH, PRECSIT, BTRC

Caption: CircRNA- and lncRNA-mediated regulation of therapeutic resistance in PaC. Tumor-suppressive lncRNAs in rounded rectangles are shown in blue. Oncogenic circRNA and lncRNA are indicated in red within rounded rectangles. Round brackets denote miRNAs, the signaling pathway, or a protein molecule affected by ncRNAs and then therapeutic agents influenced by ncRNAs. Activation is indicated by an arrow. Inhibition is denoted by a perpendicular line. GEM: gemcitabine; 5-FU: 5-fluorouracil; CIS: cisplatin.
Paper: Noncoding RNAs Associated with Therapeutic Resistance in Pancreatic Cancer. Seung Wan Son, et al. Biomedicines. 2021 Mar;9(3):263. PMC7998345, F3
Pathway figure: CircRNA- and lncRNA-mediated regulation of therapeutic resistance in PaC
